RHEA:54900: (2E)-hexadecenoyl-[ACP] + NADH + H(+) = hexadecanoyl-[ACP] + NAD(+)

Participants:
- (2E)-hexadecenoyl-[ACP]: GENERIC:9651; reactive part O-(S-2E-hexadecenoylpantetheine-4'-phosphoryl)-L-serine residue (CHEBI:78481)
- NADH [NADH(2−)]: CHEBI:57945; formula C21H27N7O14P2, charge -2; SMILES NC(=O)C1=CN([C@@H]2O[C@H](COP(=O)([O-])OP(=O)([O-])OC[C@H]3O[C@@H](n4cnc5c(N)ncnc54)[C@H](O)[C@@H]3O)[C@@H](O)[C@H]2O)C=CC1
- H(+) [hydron]: CHEBI:15378; formula H, charge 1; SMILES [H+]
- hexadecanoyl-[ACP]: GENERIC:9652; reactive part O-(S-hexadecanoylpantetheine-4'-phosphoryl)-L-serine residue (CHEBI:78483)
- NAD(+) [NAD(1−)]: CHEBI:57540; formula C21H26N7O14P2, charge -1; SMILES NC(=O)c1ccc[n+]([C@@H]2O[C@H](COP(=O)([O-])OP(=O)([O-])OC[C@H]3O[C@@H](n4cnc5c(N)ncnc54)[C@H](O)[C@@H]3O)[C@@H](O)[C@H]2O)c1
Reaction SMILES (left to right): *N[C@@H](COP(=O)([O-])OCC(C)(C)[C@@H](O)C(=O)NCCC(=O)NCCSC(=O)/C=C/CCCCCCCCCCCCC)C(*)=O.NC(=O)C1=CN([C@@H]2O[C@H](COP(=O)([O-])OP(=O)([O-])OC[C@H]3O[C@@H](N4C=NC5=C4N=CN=C5N)[C@H](O)[C@@H]3O)[C@@H](O)[C@H]2O)C=CC1.[H+]>>*N[C@@H](COP(=O)([O-])OCC(C)(C)[C@@H](O)C(=O)NCCC(=O)NCCSC(=O)CCCCCCCCCCCCCCC)C(*)=O.NC(=O)C1=CC=C[N+]([C@@H]2O[C@H](COP(=O)([O-])OP(=O)([O-])OC[C@H]3O[C@@H](N4C=NC5=C4N=CN=C5N)[C@H](O)[C@@H]3O)[C@@H](O)[C@H]2O)=C1
Status: approved, chemically balanced.

Enzymes curated in Swiss-Prot (1 proteins, 1 organisms):
- Escherichia coli (strain K12): fabI, Enoyl-[acyl-carrier-protein] reductase [NADH] FabI (P0AEK4; physiological direction left-to-right; experimental; PMID:7592873, PMID:8910376)

Literature: PMID:8910376, PMID:7592873
